3alpha,7alpha,12alpha-trihydroxy-5beta-cholestan-26-oyl-CoA 25-epimerase
KEGG reaction R08734

Equation
(25R)-3alpha,7alpha,12alpha-Trihydroxy-5beta-cholestan-26-oyl-CoA <=> (25S)-3alpha,7alpha,12alpha-Trihydroxy-5beta-cholestan-26-oyl-CoA

Compounds
(25R)-3alpha,7alpha,12alpha-Trihydroxy-5beta-cholestan-26-oyl-CoA (C15613, C48H80N7O20P3S)
(25S)-3alpha,7alpha,12alpha-Trihydroxy-5beta-cholestan-26-oyl-CoA (C17343, C48H80N7O20P3S)

Substrate-product pairs
(25R)-3alpha,7alpha,12alpha-Trihydroxy-5beta-cholestan-26-oyl-CoA / (25S)-3alpha,7alpha,12alpha-Trihydroxy-5beta-cholestan-26-oyl-CoA (RC02345)

Pathways
Primary bile acid biosynthesis (map00120)
Metabolic pathways (map01100)

Modules
Bile acid biosynthesis, cholesterol => cholate/chenodeoxycholate (M00104)

Enzymes
alpha-methylacyl-CoA racemase (EC 5.1.99.4)

Orthologs
alpha-methylacyl-CoA racemase (AMACR, mcr, K01796): human AMACR
